3-Hydroxy-3-(4-methylpent-3-en-1-yl)glutaryl-CoA (cpd02849) in ModelSEED biochemistry

formula C32H47N7O20P3S, charge -5, mass 975.0; SMILES CC(C)=CCCC(O)(CC(=O)[O-])CC(=O)SCCNC(=O)CCNC(=O)[C@H](O)C(C)(C)COP(=O)([O-])OP(=O)([O-])OC[C@H]1O[C@@H](n2cnc3c(N)ncnc32)[C@H](O)[C@@H]1OP(=O)([O-])[O-]; InChIKey ATTJZXQHBIJXLV-AWVQIHIZSA-I

Synonyms: 3'-phosphonatoadenosine 5'-{3-[(3R)-4-({3-[(2-{[3-(carboxylatomethyl)-3-hydroxy-7-methyloct-6-enoyl]sulfanyl}ethyl)amino]-3-oxopropyl}amino)-3-hydroxy-2,2-dimethyl-4-oxobutyl] diphosphate}; 3-Hydroxy-3-isohexeneylglutaryl-CoA; 3-hydroxy-3-isohexenyl-glutaryl-CoA

KEGG C04675; MetaCyc 3-HYDROXY-3-4-METHYLPENT-3-EN-1-YLG-COA; ChEBI 57341

Formed in:
- Acetate + 7-Methyl-3-oxooctanoyl-CoA => H2O + 3-Hydroxy-3-(4-methylpent-3-en-1-yl)glutaryl-CoA (rxn02987, EC 4.1.3.26)
Consumed in:
- 3-Hydroxy-3-(4-methylpent-3-en-1-yl)glutaryl-CoA <=> H2O + Isohexenyl-glutaconyl-CoA (rxn02496, EC 4.2.1.57)
- 2 H+ + 3-Hydroxy-3-(4-methylpent-3-en-1-yl)glutaryl-CoA <=> Acetate + 7-Methyl-3-oxooctanoyl-CoA (rxn06638)
- 3-Hydroxy-3-(4-methylpent-3-en-1-yl)glutaryl-CoA <=> Acetate + 7-Methyl-3-oxo-6-octenoyl-CoA (rxn07879, EC 4.1.3.26, 4.1.3.4)